Ortholog: RING/U-box domain-containing protein
KEGG ortholog K16285
Symbol: XERICO
EC: 2.3.2.27

Functional classification
* KEGG Orthology (KO) > Brite Hierarchies > Protein families: genetic information processing > Ubiquitin system
* Enzymes > 2. Transferases > 2.3  Acyltransferases > 2.3.2  Aminoacyltransferases > 2.3.2.27  RING-type E3 ubiquitin transferase
* Ubiquitin system > Ubiquitin ligases (E3) > Single Ring-finger type E3 > Other single Ring-finger type E3

Genes in model organisms
* Arabidopsis thaliana (thale cress): AT1G24580, AT1G67856, XERICO
* Oryza sativa japonica (Japanese rice): 4345912, 4347374

References
* Ko JH et al. Upregulation of an Arabidopsis RING-H2 gene, XERICO, confers drought tolerance through increased abscisic acid biosynthesis. Plant J 47:343-55 (2006) doi:10.1111/j.1365-313X.2006.02782.x
